Subunit: PTH1R
Organism: Homo sapiens

Complexes listed under this subunit:
1. PTH1R x2 [PDB; PDB:3l2j]
2. PTH x2, PTH1R x2 [PDB; PDB:3c4m]
3. PTHLH x3, PTH1R x3 [PDB; PDB:7uzo, PDB:7uzp, PDB:8d52, PDB:3h3g, PDB:8d51]